Regulator: ADSL
Type: protein
Organism: Homo sapiens
Identifier: P30566
Protein name: Adenylosuccinate lyase

Targets:
1. ADSL increases the expression of MYC (indirect). PMID 31729379
2. ADSL up-regulates the quantity of 5-amino-1-(5-phospho-D-ribosyl)imidazole-4-carboxamide(2-) (small molecule) by chemical modification. PMID 22812634
3. ADSL up-regulates the quantity of AMP (small molecule) by chemical modification. PMID 22812634
4. ADSL up-regulates the quantity of fumarate(2-) (small molecule) by chemical modification. PMID 22812634
5. ADSL down-regulates the quantity of N(6)-(1,2-dicarboxylatoethyl)-AMP(4-) (small molecule) by chemical modification. PMID 22812634
6. ADSL down-regulates the quantity of SAICAR(4-) (small molecule) by chemical modification. PMID 22812634